MetaCyc pathway class: Autoinducer Biosynthesis

ModelSEED biochemistry holds 12 reactions in this class.

Broader classes: Secondary Metabolite Biosynthesis

Pathways whose reactions all fall in this class (4):
- autoinducer AI-1 biosynthesis (1 reactions)
- autoinducer AI-2 biosynthesis I (5 reactions)
- autoinducer AI-2 biosynthesis II (Vibrio) (6 reactions)
- autoinducer CAI-1 biosynthesis (3 reactions)